Type: complex
Organism: Homo sapiens

Targets:
[this complex] up-regulates the activity of C2 by cleavage at Ser20, Arg243. PMID 31331124
[this complex] up-regulates the activity of C4A by cleavage at Gly1446, Arg679, Arg756. PMID 9087411
[this complex] up-regulates the activity of C4B by cleavage at Arg756, Arg679, Gly1446. PMID 9087411

Regulator: Complement C1 complex
Identifier: SIGNOR-C309
Members: C1R, C1S, Complement C1q